Organism: not recorded

Reactions catalysed:
Glucose 1-phosphate + Thymidine 5'-triphosphate <=> Pyrophosphate + dTDP-D-glucose

Enzyme or complex: Putative glucose-1-phosphate thymidylyltransferase (strD, UniProt B1W377)